Pathway figure: Mechanism of modulation on sphingolipids by luteolin (A), morin (B) and quercetin (C)
Paper: Cancer Prevention and Therapy with Polyphenols: Sphingolipid-Mediated Mechanisms. Michele Dei Cas, et al. Nutrients. 2018 Jul;10(7):940. PMC6073226, F5

Caption: Mechanism of modulation on sphingolipids by luteolin (A), morin (B) and quercetin (C). It is depicted with an asterisk (*) enzymatic pathway, with plus (+) red-regulated pathway and with minus (−) down-regulation ones.
